3,5-Dichloro-2-methylmuconolactone (cpd19574) in ModelSEED biochemistry

formula C7H5Cl2O4, charge -1, mass 224.0; SMILES CC1=C(Cl)C(C(Cl)C(=O)[O-])OC1=O; InChIKey LQQCBKRSWIGKFK-UHFFFAOYSA-M

Synonyms: 3,5-dichloro-2-methyl-muconolactone

KEGG C18308; MetaCyc CPD-10850

Formed in:
- H+ + 3,5-Dichloro-2-methylmuconate <=> 3,5-Dichloro-2-methylmuconolactone (rxn16077, EC 5.5.1.7)
Consumed in:
- 3,5-Dichloro-2-methylmuconolactone <=> H+ + Cl- + 3-Chloro-2-methyldienelactone (rxn16079, EC 5.5.1.7)